iYL1228: Tranpsort, Inner Membrane (part 1 of 2)
Organism: Klebsiella pneumoniae subsp. pneumoniae MGH 78578
157 reactions and 139 genes.

1. 2-Acyl-sn-glycero-3-phosphoglycerol (n-C12:0) transporter via facilitated diffusion (periplasm) (2AGPG120tipp)
   2-Acyl-sn-glycero-3-phosphoglycerol (n-C12:0) [periplasm] -> 2-Acyl-sn-glycero-3-phosphoglycerol (n-C12:0) [cytosol]
   Genes: ygeD
   MetaNetX MNXR94764

2. 2-Acyl-sn-glycero-3-phosphoglycerol (n-C14:0) transporter via facilitated diffusion (periplasm) (2AGPG140tipp)
   2-Acyl-sn-glycero-3-phosphoglycerol (n-C14:0) [periplasm] -> 2-Acyl-sn-glycero-3-phosphoglycerol (n-C14:0) [cytosol]
   Genes: ygeD
   MetaNetX MNXR94765

3. 2-Acyl-sn-glycero-3-phosphoglycerol (n-C14:1) transporter via facilitated diffusion (periplasm) (2AGPG141tipp)
   2-Acyl-sn-glycero-3-phosphoglycerol (n-C14:1) [periplasm] -> 2-Acyl-sn-glycero-3-phosphoglycerol (n-C14:1) [cytosol]
   Genes: ygeD
   MetaNetX MNXR94766

4. 2-Acyl-sn-glycero-3-phosphoglycerol (n-C16:0) transporter via facilitated diffusion (periplasm) (2AGPG160tipp)
   2-Acyl-sn-glycero-3-phosphoglycerol (n-C16:0) [periplasm] -> 2-Acyl-sn-glycero-3-phosphoglycerol (n-C16:0) [cytosol]
   Genes: ygeD
   MetaNetX MNXR94767

5. 2-Acyl-sn-glycero-3-phosphoglycerol (n-C16:1) transporter via facilitated diffusion (periplasm) (2AGPG161tipp)
   2-Acyl-sn-glycero-3-phosphoglycerol (n-C16:1) [periplasm] -> 2-Acyl-sn-glycero-3-phosphoglycerol (n-C16:1) [cytosol]
   Genes: ygeD
   MetaNetX MNXR94768

6. 2-Acyl-sn-glycero-3-phosphoglycerol (n-C18:0) transporter via facilitated diffusion (periplasm) (2AGPG180tipp)
   2-Acyl-sn-glycero-3-phosphoglycerol (n-C18:0) [periplasm] -> 2-Acyl-sn-glycero-3-phosphoglycerol (n-C18:0) [cytosol]
   Genes: ygeD
   MetaNetX MNXR94769

7. 2-Acyl-sn-glycero-3-phosphoglycerol (n-C18:1) transporter via facilitated diffusion (periplasm) (2AGPG181tipp)
   2-Acyl-sn-glycero-3-phosphoglycerol (n-C18:1) [periplasm] -> 2-Acyl-sn-glycero-3-phosphoglycerol (n-C18:1) [cytosol]
   Genes: ygeD
   MetaNetX MNXR94770

8. 1,4-alpha-D-glucan transport via ABC system (periplasm) (14GLUCANabcpp)
   1,4-alpha-D-glucan [periplasm] + ATP C10H12N5O13P3 [cytosol] + H2O [cytosol] -> 1,4-alpha-D-glucan [cytosol] + ADP C10H12N5O10P2 [cytosol] + H+ [cytosol] + Phosphate [cytosol]
   Genes: malE and malG and malK and malF
   MetaNetX MNXR94693

9. 2-Acyl-sn-glycero-3-phosphatidate (n-C12:0) transporter via facilitated diffusion (periplasm) (2AGPA120tipp)
   2-dodecanoyl-sn-glycerol 3-phosphate [periplasm] -> 2-dodecanoyl-sn-glycerol 3-phosphate [cytosol]
   Genes: ygeD
   MetaNetX MNXR94743

10. 2-Acyl-sn-glycero-3-phosphatidate (n-C14:0) transporter via facilitated diffusion (periplasm) (2AGPA140tipp)
   2-tetradecanoyl-sn-glycerol 3-phosphate [periplasm] -> 2-tetradecanoyl-sn-glycerol 3-phosphate [cytosol]
   Genes: ygeD
   MetaNetX MNXR94744

11. 2-Acyl-sn-glycero-3-phosphatidate (n-C14:1) transporter via facilitated diffusion (periplasm) (2AGPA141tipp)
   2-tetradec-7-enoyl-sn-glycerol 3-phosphate [periplasm] -> 2-tetradec-7-enoyl-sn-glycerol 3-phosphate [cytosol]
   Genes: ygeD
   MetaNetX MNXR94745

12. 2-Acyl-sn-glycero-3-phosphatidate (n-C16:0) transporter via facilitated diffusion (periplasm) (2AGPA160tipp)
   2-hexadecanoyl-sn-glycerol 3-phosphate [periplasm] -> 2-hexadecanoyl-sn-glycerol 3-phosphate [cytosol]
   Genes: ygeD
   MetaNetX MNXR94746

13. 2-Acyl-sn-glycero-3-phosphatidate (n-C16:1) transporter via facilitated diffusion (periplasm) (2AGPA161tipp)
   2-hexadec-9-enoyl-sn-glycerol 3-phosphate [periplasm] -> 2-hexadec-9-enoyl-sn-glycerol 3-phosphate [cytosol]
   Genes: ygeD
   MetaNetX MNXR94747

14. 2-Acyl-sn-glycero-3-phosphatidate (n-C18:0) transporter via facilitated diffusion (periplasm) (2AGPA180tipp)
   2-octadecanoyl-sn-glycerol 3-phosphate [periplasm] -> 2-octadecanoyl-sn-glycerol 3-phosphate [cytosol]
   Genes: ygeD
   MetaNetX MNXR94748

15. 2-Acyl-sn-glycero-3-phosphatidate (n-C18:1) transporter via facilitated diffusion (periplasm) (2AGPA181tipp)
   2-octadec-11-enoyl-sn-glycerol 3-phosphate [periplasm] -> 2-octadec-11-enoyl-sn-glycerol 3-phosphate [cytosol]
   Genes: ygeD
   MetaNetX MNXR94749

16. 2-Acyl-sn-glycero-3-phosphoethanolamine (n-C12:0) transporter via facilitated diffusion (periplasm) (2AGPE120tipp)
   2-Acyl-sn-glycero-3-phosphoethanolamine (n-C12:0) [periplasm] -> 2-Acyl-sn-glycero-3-phosphoethanolamine (n-C12:0) [cytosol]
   Genes: ygeD
   MetaNetX MNXR94750

17. 2-Acyl-sn-glycero-3-phosphoethanolamine (n-C14:0) transporter via facilitated diffusion (periplasm) (2AGPE140tipp)
   2-Acyl-sn-glycero-3-phosphoethanolamine (n-C14:0) [periplasm] -> 2-Acyl-sn-glycero-3-phosphoethanolamine (n-C14:0) [cytosol]
   Genes: ygeD
   MetaNetX MNXR94751

18. 2-Acyl-sn-glycero-3-phosphoethanolamine (n-C14:1) transporter via facilitated diffusion (periplasm) (2AGPE141tipp)
   2-Acyl-sn-glycero-3-phosphoethanolamine (n-C14:1) [periplasm] -> 2-Acyl-sn-glycero-3-phosphoethanolamine (n-C14:1) [cytosol]
   Genes: ygeD
   MetaNetX MNXR94752

19. 2-Acyl-sn-glycero-3-phosphoethanolamine (n-C16:0) transporter via facilitated diffusion (periplasm) (2AGPE160tipp)
   2-Acyl-sn-glycero-3-phosphoethanolamine (n-C16:0) [periplasm] -> 2-Acyl-sn-glycero-3-phosphoethanolamine (n-C16:0) [cytosol]
   Genes: ygeD
   MetaNetX MNXR94753

20. 2-Acyl-sn-glycero-3-phosphoethanolamine (n-C16:1) transporter via facilitated diffusion (periplasm) (2AGPE161tipp)
   2-Acyl-sn-glycero-3-phosphoethanolamine (n-C16:1) [periplasm] -> 2-Acyl-sn-glycero-3-phosphoethanolamine (n-C16:1) [cytosol]
   Genes: ygeD
   MetaNetX MNXR94754

21. 2-Acyl-sn-glycero-3-phosphoethanolamine (n-C18:0) transporter via facilitated diffusion (periplasm) (2AGPE180tipp)
   2-Acyl-sn-glycero-3-phosphoethanolamine (n-C18:0) [periplasm] -> 2-Acyl-sn-glycero-3-phosphoethanolamine (n-C18:0) [cytosol]
   Genes: ygeD
   MetaNetX MNXR94755

22. 2-Acyl-sn-glycero-3-phosphoethanolamine (n-C18:1) transporter via facilitated diffusion (periplasm) (2AGPE181tipp)
   2-Acyl-sn-glycero-3-phosphoethanolamine (n-C18:1) [periplasm] -> 2-Acyl-sn-glycero-3-phosphoethanolamine (n-C18:1) [cytosol]
   Genes: ygeD
   MetaNetX MNXR94756

23. N-Acetyl-D-glucosamine transport via PEP:Pyr PTS  (periplasm) (ACGAptspp)
   N-Acetyl-D-glucosamine [periplasm] + Phosphoenolpyruvate [cytosol] -> N-Acetyl-D-glucosamine 6-phosphate [cytosol] + Pyruvate [cytosol]
   Genes: (crr and ptsG and ptsI and ptsH) or (nagE and ptsI and ptsH)
   MetaNetX MNXR95253

24. N-acetyl-D-mannosamine transport via PTS  (periplasm) (ACMANAptspp)
   N-Acetyl-D-mannosamine [periplasm] + Phosphoenolpyruvate [cytosol] -> N-Acetyl-D-mannosamine 6-phosphate [cytosol] + Pyruvate [cytosol]
   Genes: manZ and ptsI and manY and manX and ptsH
   MetaNetX MNXR95275

25. N-acetylmuramate transport via PEP:Pyr PTS (periplasm) (ACMUMptspp)
   N-Acetylmuramate [periplasm] + Phosphoenolpyruvate [cytosol] -> N-acetylmuramate 6-phosphate [cytosol] + Pyruvate [cytosol]
   Genes: crr and ptsI and KPN_04044 and ptsH
   MetaNetX MNXR95278

26. Adenosine transport in via proton symport (periplasm) (ADNt2pp)
   Adenosine [periplasm] + H+ [periplasm] -> Adenosine [cytosol] + H+ [cytosol]
   Genes: nupG or nupC
   Rhea 29988, 29990; MetaNetX MNXR95461

27. Adenosylcobalamin transport via ABC system (periplasm) (ADOCBLabcpp)
   Adenosylcobalamin [periplasm] + ATP C10H12N5O13P3 [cytosol] + H2O [cytosol] -> Adenosylcobalamin [cytosol] + ADP C10H12N5O10P2 [cytosol] + H+ [cytosol] + Phosphate [cytosol]
   Genes: yadT and btuC and btuD
   MetaNetX MNXR95471

28. O-Acetyl-L-serine export via facilitated transport (ACSERtpp)
   O-Acetyl-L-serine [cytosol] -> O-Acetyl-L-serine [periplasm]
   Genes: eamA or KPN_00233
   Rhea 29659, 29660; MetaNetX MNXR95416

29. 4-aminobutyrate transport in via proton symport (periplasm) (ABUTt2pp)
   4-Aminobutanoate [periplasm] + H+ [periplasm] -> 4-Aminobutanoate [cytosol] + H+ [cytosol]
   Genes: gabP
   Rhea 28916, 28917; MetaNetX MNXR94994

30. Na+/Acetate symport (periplasm) (ACt4pp)
   Acetate [periplasm] + Sodium [periplasm] -> Acetate [cytosol] + Sodium [cytosol]
   Genes: actP
   MetaNetX MNXR95430

31. L-ascorbate transport via PEP:Pyr PTS (periplasm) (ASCBptspp)
   L-Ascorbate [periplasm] + Phosphoenolpyruvate [cytosol] -> L-ascorbate-6-phosphate [cytosol] + Pyruvate [cytosol]
   Genes: ptxA and ulaA and sgaB and ptsI and ptsH
   MetaNetX MNXR138069

32. 2-oxoglutarate reversible transport via symport (periplasm) (AKGt2rpp)
   2-Oxoglutarate [periplasm] + H+ [periplasm] <-> 2-Oxoglutarate [cytosol] + H+ [cytosol]
   Genes: kgtP
   Rhea 29011, 29013; MetaNetX MNXR95661

33. D-alanyl-D-alanine (DalaDala) transport via ABC system (periplasm) (ALAALAabcpp)
   D-Alanyl-D-alanine [periplasm] + ATP C10H12N5O13P3 [cytosol] + H2O [cytosol] -> ADP C10H12N5O10P2 [cytosol] + D-Alanyl-D-alanine [cytosol] + H+ [cytosol] + Phosphate [cytosol]
   Genes: dppD and dppF and dppA and dppB and dppC
   MetaNetX MNXR95677

34. L-asparagine reversible transport via proton symport (periplasm) (ASNt2rpp)
   L-Asparagine [periplasm] + H+ [periplasm] <-> L-Asparagine [cytosol] + H+ [cytosol]
   Genes: ansP
   MetaNetX MNXR96066

35. Arsenite efflux via ATP hydrolysis (periplasm) (ASO3t8pp), EC 3.6.3.16
   Arsenite [cytosol] + ATP C10H12N5O13P3 [cytosol] + H2O [cytosol] -> ADP C10H12N5O10P2 [cytosol] + Arsenite [periplasm] + H+ [cytosol] + Phosphate [cytosol]
   Genes: arsB
   Rhea 11351, 11348; MetaNetX MNXR96072

36. L-alanine transport via ABC system (periplasm) (ALAabcpp)
   L-Alanine [periplasm] + ATP C10H12N5O13P3 [cytosol] + H2O [cytosol] -> ADP C10H12N5O10P2 [cytosol] + L-Alanine [cytosol] + H+ [cytosol] + Phosphate [cytosol]
   Genes: livH and livF and livG and livJ and livM
   MetaNetX MNXR95703

37. L-alanine transport in via proton symport (periplasm) (ALAt2pp)
   L-Alanine [periplasm] + H+ [periplasm] -> L-Alanine [cytosol] + H+ [cytosol]
   Genes: cycA
   Rhea 29446, 29444; MetaNetX MNXR95704

38. L-aspartate transport via ABC system (periplasm) (ASPabcpp), EC 3.6.3.21
   L-Aspartate [periplasm] + ATP C10H12N5O13P3 [cytosol] + H2O [cytosol] -> ADP C10H12N5O10P2 [cytosol] + L-Aspartate [cytosol] + H+ [cytosol] + Phosphate [cytosol]
   Genes: gltL and gltJ and gltK and gltI
   Rhea 29039, 29040; MetaNetX MNXR96103

39. Aspartate transport via proton symport (2 H) (periplasm) (ASPt2_2pp)
   L-Aspartate [periplasm] + 2 H+ [periplasm] -> L-Aspartate [cytosol] + 2 H+ [cytosol]
   Genes: dctA
   Rhea 29288, 29289; MetaNetX MNXR96104

40. L-asparate transport via proton symport (3 H) (periplasm) (ASPt2_3pp)
   L-Aspartate [periplasm] + 3 H+ [periplasm] -> L-Aspartate [cytosol] + 3 H+ [cytosol]
   Genes: dcuA or dcuB
   MetaNetX MNXR96105

41. L-alanine transport in via sodium symport (periplasm) (ALAt4pp)
   L-Alanine [periplasm] + Sodium [periplasm] -> L-Alanine [cytosol] + Sodium [cytosol]
   Genes: yaaJ
   Rhea 29286, 29283; MetaNetX MNXR95692

42. L-aspartate transport in via proton symport (periplasm) (ASPt2pp)
   L-Aspartate [periplasm] + H+ [periplasm] -> L-Aspartate [cytosol] + H+ [cytosol]
   Genes: gltP
   MetaNetX MNXR96106

43. Beta-alanine transport in via proton symport (periplasm) (BALAt2pp)
   Beta-Alanine [periplasm] + H+ [periplasm] -> Beta-Alanine [cytosol] + H+ [cytosol]
   Genes: cycA
   Rhea 29460, 29459; MetaNetX MNXR96212

44. Cobinamide transport via ABC system (uptake, periplasm) (CBIuabcpp), EC 3.6.3.33
   ATP C10H12N5O13P3 [cytosol] + Cobinamide [periplasm] + H2O [cytosol] -> ADP C10H12N5O10P2 [cytosol] + Cobinamide [cytosol] + H+ [cytosol] + Phosphate [cytosol]
   Genes: yadT and btuC and btuD
   MetaNetX MNXR96467

45. Cob(1)alamin transport via ABC system (periplasm) (CBL1abcpp), EC 3.6.3.33
   ATP C10H12N5O13P3 [cytosol] + Cob(I)alamin [periplasm] + H2O [cytosol] -> ADP C10H12N5O10P2 [cytosol] + Cob(I)alamin [cytosol] + H+ [cytosol] + Phosphate [cytosol]
   Genes: yadT and btuC and btuD
   MetaNetX MNXR96471

46. Butanesulfonate transport via ABC system (periplasm) (BUTSO3abcpp)
   ATP C10H12N5O13P3 [cytosol] + Butanesulfonate [periplasm] + H2O [cytosol] -> ADP C10H12N5O10P2 [cytosol] + Butanesulfonate [cytosol] + H+ [cytosol] + Phosphate [cytosol]
   Genes: (ssuA and ssuC and ssuB) or (tauA and tauB and tauC)
   MetaNetX MNXR96350

47. L-Cysteinylglycine (Cys-Gly) transport via ABC system (periplasm) (CGLYabcpp)
   ATP C10H12N5O13P3 [cytosol] + Cys Gly C5H10N2O3S [periplasm] + H2O [cytosol] -> ADP C10H12N5O10P2 [cytosol] + Cys Gly C5H10N2O3S [cytosol] + H+ [cytosol] + Phosphate [cytosol]
   Genes: dppD and dppF and dppA and dppB and dppC
   MetaNetX MNXR96656

48. Choline transport via ABC system (periplasm) (CHLabcpp)
   ATP C10H12N5O13P3 [cytosol] + Choline C5H14NO [periplasm] + H2O [cytosol] -> ADP C10H12N5O10P2 [cytosol] + Choline C5H14NO [cytosol] + H+ [cytosol] + Phosphate [cytosol]
   Genes: yehX and yehY and yehW and yehZ
   Rhea 38715, 38718; MetaNetX MNXR96691

49. Choline transport via proton symport (periplasm) (CHLt2pp)
   Choline C5H14NO [periplasm] + H+ [periplasm] -> Choline C5H14NO [cytosol] + H+ [cytosol]
   Genes: KPN_01014 or KPN_00587
   Rhea 28843, 28845; MetaNetX MNXR96692

50. Coprogen transport via ABC system (periplasm) (CPGNabcpp)
   ATP C10H12N5O13P3 [cytosol] + Coprogen [periplasm] + H2O [cytosol] -> ADP C10H12N5O10P2 [cytosol] + Coprogen [cytosol] + H+ [cytosol] + Phosphate [cytosol]
   Genes: fhuC and fhuD and fhuB
   MetaNetX MNXR96873

51. D-carnitine transport via ABC system (periplasm) (CRNDabcpp)
   ATP C10H12N5O13P3 [cytosol] + D-Carnitine [periplasm] + H2O [cytosol] -> ADP C10H12N5O10P2 [cytosol] + D-Carnitine [cytosol] + H+ [cytosol] + Phosphate [cytosol]
   Genes: proW and proV and proX
   MetaNetX MNXR96902

52. D-carnitine outward transport (H+ antiport) (CRNDt2rpp)
   D-Carnitine [periplasm] + H+ [periplasm] <-> D-Carnitine [cytosol] + H+ [cytosol]
   Genes: proP
   MetaNetX MNXR96903

53. L-carnitine transport via ABC system (periplasm) (CRNabcpp)
   ATP C10H12N5O13P3 [cytosol] + L-Carnitine [periplasm] + H2O [cytosol] -> ADP C10H12N5O10P2 [cytosol] + L-Carnitine [cytosol] + H+ [cytosol] + Phosphate [cytosol]
   Genes: proV and proW and proX
   Rhea 38719, 38722; MetaNetX MNXR96905

54. L-carnitine outward transport (H+ antiport) (CRNt2rpp)
   L-Carnitine [periplasm] + H+ [periplasm] <-> L-Carnitine [cytosol] + H+ [cytosol]
   Genes: proP
   MetaNetX MNXR96907

55. Crotonobetaine transport via ABC system (periplasm) (CTBTabcpp)
   ATP C10H12N5O13P3 [cytosol] + Crotonobetaine [periplasm] + H2O [cytosol] -> ADP C10H12N5O10P2 [cytosol] + Crotonobetaine [cytosol] + H+ [cytosol] + Phosphate [cytosol]
   Genes: proV and proW and proX
   MetaNetX MNXR96938

56. Cronobetaine outward transport (H+ antiport) (CTBTt2rpp)
   Crotonobetaine [periplasm] + H+ [periplasm] <-> Crotonobetaine [cytosol] + H+ [cytosol]
   Genes: proP
   MetaNetX MNXR96939

57. Cyanate transport via proton symport (periplasm) (CYNTt2pp)
   Cyanate [periplasm] + H+ [periplasm] -> Cyanate [cytosol] + H+ [cytosol]
   Genes: KPN_02734
   Rhea 29233, 29232; MetaNetX MNXR96962

58. L-cysteine export via ABC system (cytoplasm to periplasm) (CYSabc2pp), EC 3.6.3.21
   ATP C10H12N5O13P3 [cytosol] + L-Cysteine [cytosol] + H2O [cytosol] -> ADP C10H12N5O10P2 [cytosol] + L-Cysteine [periplasm] + H+ [cytosol] + Phosphate [cytosol]
   Genes: cydD and cydC
   Rhea 32796, 32797; MetaNetX MNXR97026

59. L-cysteine export via facilitated transport (CYStpp)
   L-Cysteine [cytosol] -> L-Cysteine [periplasm]
   Genes: KPN_00233 or eamA
   Rhea 29655, 29656; MetaNetX MNXR97029

60. Deoxycytidine transport in via proton symport (periplasm) (DCYTt2pp)
   Deoxycytidine [periplasm] + H+ [periplasm] -> Deoxycytidine [cytosol] + H+ [cytosol]
   Genes: nupG or nupC
   Rhea 29975, 29976; MetaNetX MNXR97209

61. Cytidine transport in via proton symport (periplasm) (CYTDt2pp)
   Cytidine [periplasm] + H+ [periplasm] -> Cytidine [cytosol] + H+ [cytosol]
   Genes: nupG or nupC
   Rhea 29986, 29984; MetaNetX MNXR97044

62. D-lactate transport via proton symport (periplasm) (D_LACt2pp)
   H+ [periplasm] + D-Lactate [periplasm] <-> H+ [cytosol] + D-Lactate [cytosol]
   Genes: lldP
   MetaNetX MNXR97838

63. Deoxyguanosine transport in via proton symport (periplasm) (DGSNt2pp)
   Deoxyguanosine [periplasm] + H+ [periplasm] -> Deoxyguanosine [cytosol] + H+ [cytosol]
   Genes: nupG
   MetaNetX MNXR97325

64. Deoxyadenosine transport in via proton symport (periplasm) (DADNt2pp)
   Deoxyadenosine [periplasm] + H+ [periplasm] -> Deoxyadenosine [cytosol] + H+ [cytosol]
   Genes: nupC or nupG
   Rhea 29982, 29979; MetaNetX MNXR97080

65. D-alanine transport in via proton symport (periplasm) (DALAt2pp)
   D-Alanine [periplasm] + H+ [periplasm] -> D-Alanine [cytosol] + H+ [cytosol]
   Genes: cycA
   Rhea 28903, 28904; MetaNetX MNXR97135

66. Aerobactin transport via ABC system (periplasm) (ARBTNabcpp)
   Aerobactin [periplasm] + ATP C10H12N5O13P3 [cytosol] + H2O [cytosol] -> ADP C10H12N5O10P2 [cytosol] + Aerobactin [cytosol] + H+ [cytosol] + Phosphate [cytosol]
   Genes: fhuC and fhuD and fhuB
   MetaNetX MNXR95927

67. Deoxyinosine transport in via proton symport (periplasm) (DINSt2pp)
   Deoxyinosine [periplasm] + H+ [periplasm] -> Deoxyinosine [cytosol] + H+ [cytosol]
   Genes: nupG
   Rhea 29971, 29972; MetaNetX MNXR97465

68. D-serine transport in via proton symport (periplasm) (DSERt2pp)
   H+ [periplasm] + D-Serine [periplasm] -> H+ [cytosol] + D-Serine [cytosol]
   Genes: cycA
   MetaNetX MNXR97798

69. Deoxyuridine transport in via proton symport (periplasm) (DURIt2pp)
   Deoxyuridine [periplasm] + H+ [periplasm] -> Deoxyuridine [cytosol] + H+ [cytosol]
   Genes: nupC or nupG
   Rhea 29970, 29969; MetaNetX MNXR97820

70. Ethanesulfonate transport via ABC system (periplasm) (ETHSO3abcpp)
   ATP C10H12N5O13P3 [cytosol] + Ethanesulfonate [periplasm] + H2O [cytosol] -> ADP C10H12N5O10P2 [cytosol] + Ethanesulfonate [cytosol] + H+ [cytosol] + Phosphate [cytosol]
   Genes: ssuA and ssuC and ssuB
   MetaNetX MNXR97977

71. Fructose-6-phosphate transport via phosphate antiport (periplasm) (F6Pt6_2pp)
   D-Fructose 6-phosphate [periplasm] + 2 Phosphate [cytosol] -> D-Fructose 6-phosphate [cytosol] + 2 Phosphate [periplasm]
   Genes: uhpT
   MetaNetX MNXR99079

72. Fructose transport via PEP:Pyr PTS (f6p generating) (periplasm) (FRUpts2pp)
   D-Fructose [periplasm] + Phosphoenolpyruvate [cytosol] -> D-Fructose 6-phosphate [cytosol] + Pyruvate [cytosol]
   Genes: manZ and ptsI and manY and manX and ptsH
   MetaNetX MNXR99662

73. D-fructose transport via PEP:Pyr PTS (periplasm) (FRUptspp)
   D-Fructose [periplasm] + Phosphoenolpyruvate [cytosol] -> D-Fructose 1-phosphate [cytosol] + Pyruvate [cytosol]
   Genes: fruA and fruB and ptsI and ptsH
   MetaNetX MNXR99661

74. L-fucose transport via proton symport (periplasm) (FUCtpp)
   L-Fucose [periplasm] + H+ [periplasm] <-> L-Fucose [cytosol] + H+ [cytosol]
   Genes: fucP
   MetaNetX MNXR99703

75. Fumarate transport via proton symport (2 H) (periplasm) (FUMt2_2pp)
   Fumarate [periplasm] + 2 H+ [periplasm] -> Fumarate [cytosol] + 2 H+ [cytosol]
   Genes: dctA
   Rhea 29332, 29334; MetaNetX MNXR99711

76. Fumarate transport via proton symport (3 H) (periplasm) (FUMt2_3pp)
   Fumarate [periplasm] + 3 H+ [periplasm] -> Fumarate [cytosol] + 3 H+ [cytosol]
   Genes: dcuB or dcuA or dcuC
   MetaNetX MNXR99712

77. L-galactonate transport via proton symport (periplasm) (GALCTNLt2pp)
   L-Galactonate [periplasm] + H+ [periplasm] -> L-Galactonate [cytosol] + H+ [cytosol]
   Genes: KPN_01586
   Rhea 28823, 28824; MetaNetX MNXR99958

78. D-galactonate transport via proton symport (periplasm) (GALCTNt2pp)
   D-Galactonate [periplasm] + H+ [periplasm] -> D-Galactonate [cytosol] + H+ [cytosol]
   Genes: dgoT
   Rhea 29836, 29838; MetaNetX MNXR99960

79. D-galactarte transport via proton symport, reversible (periplasm) (GALCTt2rpp)
   D-Galactarate [periplasm] + H+ [periplasm] <-> D-Galactarate [cytosol] + H+ [cytosol]
   Genes: gudP or garP
   MetaNetX MNXR99962